# BglZ - Bacillales

Organism: Bacillales
Source: RegPrecise 3
Regulator type: Transcription factor
Regulation mode: repressor
Genomes: Bacillus subtilis subsp. subtilis str. 168 (2 genes); Bacillus cereus ATCC 14579 (2 genes); Bacillus licheniformis DSM 13 (1 genes); Bacillus pumilus SAFR-032 (1 genes); Bacillus amyloliquefaciens FZB42 (2 genes)
Most common sites: TATGAAACGCATTCCAGA, TCTGAAACGCGTTTCATA, TATGAAACGCGTTTCATA, TGTGAAAAGCTTTTCAGG, CCTGAAACGCTTTTCATA, TATGAAACGCTTACCATA

Regulated gene orthologs, most conserved first:
- bglZ (Transcriptional regulator of beta-glucoside utilization, LacI family): 4 of 5 genomes (BSU13870, BC4211, BPUM_1277, RBAM_013640)
- bglC (Aryl-phospho-beta-D-glucosidase (EC 3.2.1.86)): 3 of 5 genomes (BSU03410, BLi00387, RBAM_003590)
- BC2618 (Hydrolase (HAD superfamily)): 1 of 5 genomes (BC2618)

Biological process: Beta-glucosides utilization
Effector: Beta-glucoside
Regulator family: LacI
